HAX1 (Homo sapiens): relations recorded in Comparative Toxicogenomics Database
This database curates links between chemicals and genes. Its gene-to-gene pairs are inferred by rule, often only because both genes are linked to the same chemical, so the cited papers may not show a direct effect.

HAX1 controls expression of POLB [PMID 23164465].
HAX1 has its expression controlled by HMOX1 [PMID 18842672].
HAX1 has its state changed by AQP7 [PMID 11972053, 32406909]; AQP9 [PMID 11972053, 19341753, 32406909]; AS3MT [PMID 28537708, 32406909]; CTSL [PMID 23968587, 32406909]; GSTO1 [PMID 16930657, 32406909]; PNP [PMID 12928150, 19248796, 32406909]; SLCO1B1 [PMID 16479312, 32406909].
HAX1 is affected by 2,3,7,8-tetrachlorodibenzodioxine [PMID 23152189]; 2-methylcholine [PMID 21179406]; AM-251 [PMID 16500647]; Delta(9)-tetrahydrocannabinol [PMID 29691375]; Lactic Acid [PMID 30851411]; N,N,N',N'-tetrakis(2-pyridylmethyl)ethylenediamine [PMID 17622302]; N-acetyl-L-cysteine [PMID 19679660]; N-benzyloxycarbonyl-L-leucyl-L-leucyl-L-leucinal [PMID 19763263]; N-methyl-4-phenylpyridinium [PMID 24810058]; N-tosyl-L-phenylalanyl chloromethyl ketone [PMID 19679660]; arsenite(3-) [PMID 32406909]; bisphenol A [PMID 30903817, 34947998]; carbamazepine [PMID 25979313]; copper(II) sulfate [PMID 19549813]; cyclosporin A [PMID 20106945, 27989131]; diethylstilbestrol [PMID 36621641]; disodium selenite [PMID 24383545]; doxorubicin [PMID 29803840]; ethanol [PMID 29432896]; ivermectin [PMID 32959892]; lamivudine [PMID 15784690]; leptomycin B [PMID 23164465]; methylmercury chloride [PMID 28001369]; oxidopamine [PMID 19763263]; perfluorooctanoic acid [PMID 26879310].
HAX1 is affected by rotenone [PMID 19763263]; sodium arsenite [PMID 23164465]; sunitinib [PMID 31533062]; thapsigargin [PMID 22378314]; tunicamycin [PMID 22378314, 29453283]; zidovudine [PMID 15784690].
HAX1 is in a complex with G3BP1.